AP3B1
Type: protein
Organism: Homo sapiens
Identifier: O00203
Protein name: AP-3 complex subunit beta-1

Targets:
- AP3B1 up-regulates the activity of KIF3A by binding. PMID 19934039
- AP3B1 is a component of AP-3 complex (complex). PMID 21097499